Scheme for carbon flux in Nitrosomonas europaea deduced from information available in the genome ()
Insights into Glycogen Metabolism in Chemolithoautotrophic Bacteria from Distinctive Kinetic and Regulatory Properties of ADP-Glucose Pyrophosphorylase from Nitrosomonas europaea. Matías Machtey, et al. J Bacteriol. 2012 Nov;194(22):6056-6065. PMC3486394, F9

Scheme for carbon flux in Nitrosomonas europaea deduced from information available in the genome (). The pathway from carbon dioxide fixation to glycogen accumulation is indicated in bold. White and black boxes, metabolites behaving as allosteric activators (+) and inhibitors (−) of ADP-Glc PPase, respectively. Enzymes are numbered as follows: 1, ADP-Glc pyrophosphorylase (EC 2.7.7.27, NE2030); 2, glycogen synthase (EC 2.4.1.21, NE2264); 3, branching enzyme (EC 2.4.1.18, NE2029); 4, glycogen phosphorylase (EC 2.4.1.1, NE0074, NE0466); 5, phosphoglycerate dehydrogenase (EC 1.1.1.95, NE0334, NE1688); 6, phosphoserine transaminase (EC 2.6.1.52, NE0333); 7, phosphoserine phosphatase (EC 3.1.3.3, NE0439); 8, l-serine ammonia lyase (EC 4.3.1.17, NE0380); 9, glutamate dehydrogenase (EC 1.4.1.4, NE1616); 10, pyruvate, water dikinase (EC 2.7.9.2, NE2359, NE2366); 11, phosphoglycerate mutase (EC 5.4.2.1, NE0178, NE1780); 12, phosphopyruvate hydratase (EC 4.2.1.11, NE1044); 13, pyruvate kinase (EC 2.7.1.40, NE0325); 14, phosphoenolpyruvate carboxylase (EC 4.1.1.31, NE0589). PGA, phosphoglyceric acid.
